EC 1.11.1.21: catalase-peroxidase (BRENDA) (part 7 of 7)
Reaction: 2 H2O2

Kamlarova, A.; Chovanova, K.; Zamocky, M. Peculiar genes for thermostable bifunctional catalase-peroxidases in Chaetomium thermophilum and their molecular evolution (2018), Gene, 666, 83-91 .
Organisms: Thermochaetoides dissita
Protein: A0A223PYP9
Cofactors: heme
Metals and ions: Fe2+ in the heme group
Function: evolution catalase-peroxidases represent one important subfamily of ancestral antioxidant enzymes originally evolved in bacteria for the protection against various forms of oxidative stress. KatG genes coding for these bifunctional catalase-peroxidases were during their peculiar evolution transferred from Bacteroidetes to the fungal phylum Ascomycota via a horizontal gene transfer event. Identification of the gene for thermostable bifunctional catalase-peroxidases in Chaetomium thermophilum and their molecular evolution, overview. The gene from Chaetomium thermophilum, CthediskatG, resembling its bacterial counterparts has a typical eukaryotic transcription start site and also contains a conserved eukaryotic polyadenylation signal behind its 3' terminus. PolyA tails are detected in corresponding transcripts of katG from two different mRNA libraries of Chaetomium thermophilum thermophilum var. disstum. Although otherwise highly conserved, a unique 60 bp long deletion leading in the translated product with high probability to a modified loop and thus access to the prosthetic heme group is observed in katG genes of only two Chaetomium thermophilum variants. Molecular phylogeny revealing the evolutionary position of fungal thermostable catalase-peroxidases within a robust phylogenetic tree of the whole KatG subfamily, overview. Molecular phylogeny and phylogenetic tree; malfunction detection of a unique deletion in CthediskatG gene leads to a shortened large loop 1 that can have an impact on a modified accessibility to the heme active site from the protein surface and overall stability of this enzyme
Expression: the enzyme is induced by H2O2, best at 55°C (up-regulated)
Source tissue: best growth of the fungal culture on agar plates at 45-50°C, highest enzyme expression level from CthediskatG gene at 55°C
Cloning: fungal gene katG, without introns, DNA and amino acid sequence determination and analysis, sequence comparisons and phylogenetic analysis. The CthediskatG gene is in the genome embedded by normal eukaryotic transcriptional regulation elements within 5' and 3'-UTR. Quantitative reverse-transcription real-time PCR enzyme expression analysis
Names used: CthediskatG; KatG

Unissa, A.N.; Doss C, G.P.; Kumar, T.; Sukumar, S.; Lakshmi, A.R.; Hanna, L.E. Significance of catalase-peroxidase (KatG) mutations in mediating isoniazid resistance in clinical strains of Mycobacterium tuberculosis (2018), J. Glob. Antimicrob. Resist., 15, 111-120 .
Organisms: Mycobacterium tuberculosis, Mycobacterium tuberculosis ATCC 25618, Mycobacterium tuberculosis H37Rv
Protein: katG (P9WIE5) [Mycobacterium tuberculosis, Mycobacterium tuberculosis ATCC 25618, Mycobacterium tuberculosis H37Rv]
Cofactors: heme (docking study with wild-type and mutant enzymes, molecular dynamics, overview) [Mycobacterium tuberculosis]
Metals and ions: Fe2+ (in the heme group) [Mycobacterium tuberculosis]
Inhibitors (-): isoniazid (mutation at position 315 in the katG gene, encoding the catalase-peroxidase (KatG) enzyme, is the major cause of isoniazid (INH) resistance in Mycobacterium tuberculosis. INH resistance is regarded as a major impediment to the tuberculosis (TB) control programme and contributes to the emergence of multidrug-resistant strains. Analysis of the molecular mechanisms of INH resistance, overview. The five KatG mutations, S315T, S315I, S315R, S315N and S315G, affect enzyme activity in different ways, which can be attributed to conformational changes in mutant KatG that result in altered binding affinity to INH and eventually to INH resistance, docking study. Analysis of molecular dynamics (MD) experiments suggest that fluctuations and deviations are higher at the INH binding residues for the mutants than for the wild-type. Reduction in the hydrogen bond network after MD in all KatG enzymes implies an increase in the flexibility and stability of protein structures. Since KatG is a conjugated protein, docking is first done with heme, and then it is further docked with INH) [Mycobacterium tuberculosis]
Function: malfunction (mutation at position 315 in the katG gene, encoding the catalase-peroxidase (KatG) enzyme, is the major cause of isoniazid (INH) resistance in Mycobacterium tuberculosis. INH resistance is regarded as a major impediment to the tuberculosis (TB) control programme and contributes to the emergence of multidrug-resistant strains. Analysis of the molecular mechanisms of INH resistance, overview. The five KatG mutations, S315T, S315I, S315R, S315N and S315G , affect enzyme activity in different ways, which can be attributed to conformational changes in mutant KatG that result in altered binding affinity to INH and eventually to INH resistance, docking study. Analysis of molecular dynamics (MD) experiments suggest that fluctuations and deviations are higher at the INH binding residues for the mutants than for the wild-type. Reduction in the hydrogen bond network after MD in all KatG enzymes implies an increase in the flexibility and stability of protein structures. Since KatG is a conjugated protein, docking is first done with heme, and then it is further docked with INH) [Mycobacterium tuberculosis]
Variants: S315G (site-directed mutagenesis, modelling and docking and interaction analysis with isoniazid, comparison to wild-type) [Mycobacterium tuberculosis]; S315I (site-directed mutagenesis, modelling and docking and interaction analysis with isoniazid, comparison to wild-type) [Mycobacterium tuberculosis]; S315N (site-directed mutagenesis, modelling and docking and interaction analysis with isoniazid, comparison to wild-type) [Mycobacterium tuberculosis]; S315R (site-directed mutagenesis, modelling and docking and interaction analysis with isoniazid, comparison to wild-type) [Mycobacterium tuberculosis]; S315T (site-directed mutagenesis, modelling and docking and interaction analysis with isoniazid, comparison to wild-type) [Mycobacterium tuberculosis]
Names used: KatG [Mycobacterium tuberculosis]; Rv1908c [Mycobacterium tuberculosis]

Purkan, P.; Ihsanawati, I.; Natalia, D.; Syah, Y.; Retnoningrum, D.; Siswanto, I. Molecular analysis of katG encoding catalase-peroxidase from clinical isolate of isoniazid-resistant Mycobacterium tuberculosis (2018), J. Med. Life, 11, 160-167 .
Organisms: Mycobacterium tuberculosis, Mycobacterium tuberculosis ATCC 25618, Mycobacterium tuberculosis H37Rv
Protein: katG (P9WIE5) [Mycobacterium tuberculosis, Mycobacterium tuberculosis ATCC 25618, Mycobacterium tuberculosis H37Rv]
Natural substrates and products: 2 H2O2 -> O2 + 2 H2O [Mycobacterium tuberculosis, Mycobacterium tuberculosis H37Rv, Mycobacterium tuberculosis ATCC 25618]; isoniazid + H2O2 -> ? [Mycobacterium tuberculosis, Mycobacterium tuberculosis H37Rv, Mycobacterium tuberculosis ATCC 25618]; o-dianisidine + H2O2 -> oxidized o-dianisidine + 2 H2O [Mycobacterium tuberculosis, Mycobacterium tuberculosis H37Rv, Mycobacterium tuberculosis ATCC 25618]
Substrates and products: 2 H2O2 -> O2 + 2 H2O (peroxidase activity) [Mycobacterium tuberculosis, Mycobacterium tuberculosis H37Rv, Mycobacterium tuberculosis ATCC 25618]; o-dianisidine + H2O2 -> oxidized o-dianisidine + 2 H2O (catalase activity) [Mycobacterium tuberculosis, Mycobacterium tuberculosis H37Rv, Mycobacterium tuberculosis ATCC 25618]
Cofactors: heme [Mycobacterium tuberculosis]
Metals and ions: Fe2+ (the heme group) [Mycobacterium tuberculosis]
Function: malfunction (mutations of the katG gene in Mycobacterium tuberculosis (T354I, G421S, R463L, and V721M) are a major INH resistance mechanism. The Mycobacterium tuberculosis clinical isolate R2 shows INH resistance at a high level of 0.01 mg/ml) [Mycobacterium tuberculosis]; metabolism (to function as an antitubercular agent, INH requires activation of enzyme catalase-peroxidase encoded by Mycobacterium tuberculosis gene katG. The INH is bound by catalase-peroxidase in its active site, then converted to an isonicotinoyl acyl radical through the use of a diazene intermediate. The isonicotinoyl acyl radical interacts with the NADH electron donor in the active site of the enoyl ACP reductase (InhA) enzyme. The NAD-INH complex is known as a potent inhibitor of InhA, the enzyme that has an important role in the biosynthesis of mycolic acid, the cell wall component in mycobacteria) [Mycobacterium tuberculosis]; each subunit has two dominant alpha-helix domains, which means that the domains originated from gene duplication. The N domain has a heme, an active site and a substrate binding site. While the C domain does not have those, its presence is needed to support the overall enzyme activity. The catalytic activity of katG is mediated by some residues in the active site that resided around the heme group. The heme is surrounded by six residues which are Arg104, Trp107 and His108 in the distal pocket, and His270, Trp321 and Asp381 in the proximal pocket. In the heme, the Trp107 residue is connected to Tyr229 and Met255 residues to form an adduct triad complex. The adduct triad is likely conserved in many catalase-peroxidase structures and it is involved in the catalase activity [9]. The binding of INH to katG takes place at the edges of the ?-meso heme. In the region, the residues of the distal pocket, i.e., Arg104, Trp107 and His108, are involved in the interactions with INH. The adduct triad complex (Trp107-Tyr229-Met255) is a part of the active site of the catalase-peroxidase enzyme [Mycobacterium tuberculosis]; physiological function (isoniazid (INH) is a drug for the treatment of tuberculosis in patients infected with Mycobacterium tuberculosis. The katG enzyme, a catalase-peroxidase, encoded by gene katG in Mycobacterium tuberculosis activates the pro-drug INH) [Mycobacterium tuberculosis]
Variants: G421S (site-directed mutagenesis, of amino acids alteration in the mutant, substitution of T354I and G421S create significant instability in the adduct triad complex (Trp107-Tyr229-Met255), a part of the active site of the catalase-peroxidase enzyme in the model structure analysis) [Mycobacterium tuberculosis]; dynamic simulations of enzyme mutants bound to isoniazid (INH) [Mycobacterium tuberculosis]; S140N/A350T/R463L/R463G/L587M (the mutant katG has catalase-peroxidase activities higher than wild-type katG and exhibits INH sensitivity) [Mycobacterium tuberculosis]; S315T (naturally occuring mutant, the mutant katG retains peroxidase and catalase activity as 60% and 40%, respectively, from wild-type activity, the mutant develops INH inhibitory levels to the transformant BCG corresponding to the decline of its protein activity) [Mycobacterium tuberculosis]; T354I (site-directed mutagenesis, of amino acids alteration in the mutant, substitution of T354I and G421S create significant instability in the adduct triad complex (Trp107-Tyr229-Met255), a part of the active site of the catalase-peroxidase enzyme in the model structure analysis) [Mycobacterium tuberculosis]; T354I/G421S/R463L/V721M (naturally occuring mutation. The Mycobacterium tubeculsosis clinical isolate R2 contains four mutations, i.e. C1061T, G1261A, G1388T, G2161A, which correspond to the amino acid substitutions T354I, G421S, R463L, and V721M, respectively, leading to high level isoniazid (INH) resistance. The mutant enzyme showed 86.5% of catalase and 45% of peroxidase activities in comparison to the wild-type enzyme. Substitutions of T354I and G421S in mutant katG R2 create significant instability in the adduct triad complex (Trp107-Tyr229-Met255), a part of the active site of the catalase-peroxidase enzyme in the model structure analysis. Mutant phenotype and stability, overview) [Mycobacterium tuberculosis]
Subunits: homodimer (2 * 80000, about SDS-PAGE) [Mycobacterium tuberculosis]; each subunit has two dominant alpha-helix domains, which means that the domains originated from gene duplication. The N domain has a heme, an active site and a substrate binding site. While the C domain does not have those, its presence is needed to support the overall enzyme activity. The catalytic activity of katG is mediated by some residues in the active site that resided around the heme group [Mycobacterium tuberculosis]
Molecular weight: 160000 Da (about) [Mycobacterium tuberculosis]
pH optimum: 4.5 (peroxidase activity, assay at) [Mycobacterium tuberculosis]; 7 (catalase activity, assay at) [Mycobacterium tuberculosis]
Temperature optimum: 22 °C (assay at room temperature) [Mycobacterium tuberculosis]
Cloning: gene katG, recombinant expression of wild-type and mutant enzymes in Escherichia coli strain BL21(DE3), subcloning in Escherichia coli strain DH5alpha [Mycobacterium tuberculosis]
Names used: KatG [Mycobacterium tuberculosis]

Gao, S.; Gold, S.; Glenn, A. Characterization of two catalase-peroxidase-encoding genes in Fusarium verticillioides reveals differential responses to in vitro versus in planta oxidative challenges (2018), Mol. Plant Pathol., 19, 1127-1139 .
Organisms: Fusarium verticillioides, Fusarium verticillioides FGSC 7600, Fusarium verticillioides M3125
Protein: katG (W7MLS8), katG (W7NEP8) (katG (W7MLS8): Gibberella moniliformis; katG (W7NEP8): Gibberella moniliformis) [Fusarium verticillioides, Fusarium verticillioides FGSC 7600, Fusarium verticillioides M3125]
Natural substrates and products: 2 H2O2 -> O2 + 2 H2O (peroxidase activity) [Fusarium verticillioides, Fusarium verticillioides M3125, Fusarium verticillioides FGSC 7600]; donor + H2O2 -> oxidized donor + 2 H2O (catalase activity) [Fusarium verticillioides, Fusarium verticillioides M3125, Fusarium verticillioides FGSC 7600]
Cofactors: heme [Fusarium verticillioides]
Metals and ions: Fe2+ (the heme group) [Fusarium verticillioides]
Function: evolution (catalase-peroxidases (KatGs) are a superfamily of reactive oxygen species (ROS)-degrading enzymes believed to have been horizontally acquired by ancient Ascomycota from bacteria. Subsequent gene duplication resulted in two KatG paralogues in ascomycetes: the widely distributed intracellular KatG1 group and the phytopathogen-dominated extracellular KatG2 group) [Fusarium verticillioides]; physiological function (differing roles of isozymes FvCP01 and FvCP02 in protective responses against H2O2-derived oxidative stress, modeling. Genes FvCP01 and FvCP02 may play a minor role in the virulence of Fusarium verticillioides) [Fusarium verticillioides]; physiological function (differing roles of isozymes FvCP01 and FvCP02 in protective responses against H2O2-derived oxidative stress, modeling. In addition, KatG2 genes, because they are mostly limited to fungal phytopathogens, have been inferred to play a potential role in host-pathogen interactions. Genes FvCP01 and FvCP02 may play a minor role in the virulence of Fusarium verticillioides) [Fusarium verticillioides]
Expression: down-regulated (transcriptional analysis shows the induction of FvCP01, but decreased expression of FvCP02, in both mycelia and spores in the wild-type after H2O2 exposure, but this trend is reversed when the fungus is grown on germinating maize seeds. This interaction with the plant increases the expression of FvCP02, but not FvCP01, indicating that FvCP02 may be responsive to plant-derived H2O2. FvCP01 is induced more than threefold in the DFvCP02 mutant grown on germlings, suggesting that FvCP01 can compensate for the loss of FvCP02) [Fusarium verticillioides]; up-regulated (transcriptional analysis shows the induction of FvCP01, but decreased expression of FvCP02, in both mycelia and spores in the wild-type after H2O2 exposure, but this trend is reversed when the fungus is grown on germinating maize seeds. This interaction with the plant increases the expression of FvCP02, but not FvCP01, indicating that FvCP02 may be responsive to plant-derived H2O2. FvCP01 is induced more than threefold in the DFvCP02 mutant grown on germlings, suggesting that FvCP01 can compensate for the loss of FvCP02) [Fusarium verticillioides]
Localisation: extracellular (the enzyme is secreted) [Fusarium verticillioides]; intracellular [Fusarium verticillioides]; occurrence of an N-terminal signal sequence for secretion [Fusarium verticillioides]; peroxisome [Fusarium verticillioides]
Source tissue: conidium [Fusarium verticillioides]; growth on seeds of the susceptible maize cultivar Silver Queen [Fusarium verticillioides]; mycelium [Fusarium verticillioides]
Variants: generation of single and double gene deletion mutants of genes FvCP01 and FvCP02 encoding isozyme in KatG1 and KatG2, respectively, in the maize pathogen Fusarium verticillioides. Both mutants DELTAFvCP01 and DELTAFvCP02 are more sensitive to H2O2 than the wild-type in vitro, although their sensitivity differ depending on the type of inoculum. Inoculations using mycelial agar plugs demonstrate an additive effect of the mutants, with the DELTAFvCP01/DELTAFvCP02 double deletion being the most sensitive to H2O2. In general, conidia are much more sensitive than agar plugs to H2O2, and conidial inoculations indicate that FvCP01 confers more H2O2 tolerance than FvCP02. Phenotypes, detailed overview [Fusarium verticillioides]
Cloning: gene FvCP01, DNA and amino acid sequence determination and analysis, quantitative reverse transcription PCR analysis of gene FvCP01 expression under H2O2 exposure [Fusarium verticillioides]; gene FvCP02, DNA and amino acid sequence determination and analysis, quantitative reverse transcription PCR transcription analysis of gene FvCP02 under H2O2 exposure [Fusarium verticillioides]
Names used: FvCP01 [Fusarium verticillioides]; FvCP02 [Fusarium verticillioides]; FVEG_10866 (locus name) [Fusarium verticillioides]; FVEG_12888 (locus name) [Fusarium verticillioides]; KatG1 [Fusarium verticillioides]; KatG2 [Fusarium verticillioides]

Munir, A.; Wilson, M.T.; Hardwick, S.W.; Chirgadze, D.Y.; Worrall, J.A.R.; Blundell, T.L.; Chaplin, A.K. Using cryo-EM to understand antimycobacterial resistance in the catalase-peroxidase (KatG) from Mycobacterium tuberculosis (2021), Structure, 29, 899-912.e4 .
Organisms: Mycobacterium tuberculosis, Mycobacterium tuberculosis ATCC 25618, Mycobacterium tuberculosis H37Rv
Protein: katG (P9WIE5) [Mycobacterium tuberculosis, Mycobacterium tuberculosis ATCC 25618, Mycobacterium tuberculosis H37Rv]
Natural substrates and products: 2 H2O2 -> O2 + 2 H2O [Mycobacterium tuberculosis, Mycobacterium tuberculosis H37Rv, Mycobacterium tuberculosis ATCC 25618]; isoniazid + H2O2 -> ? (pro-drug activation) [Mycobacterium tuberculosis, Mycobacterium tuberculosis H37Rv, Mycobacterium tuberculosis ATCC 25618]
Substrates and products: isoniazid + H2O2 -> ? (enzyme binding structure analysis, modeling, overview) [Mycobacterium tuberculosis, Mycobacterium tuberculosis H37Rv, Mycobacterium tuberculosis ATCC 25618]
Cofactors: heme (determination and analysis of the structure of the heme environment of wild-type KatG and KatG bound to isoniazid, overview. The inactivated pro-drug added to the sample is not perturbing the heme site) [Mycobacterium tuberculosis]
Metals and ions: Fe2+ (the heme group) [Mycobacterium tuberculosis]
Function: malfunction (mutations that render the enzyme unable to activate the pro-drug lead to isoniazid (INH) resistance. For two INH resistance variants, W107R and T275P, significant structural disorder relating to heme uptake and retention is the likely cause for INH resistance, dynamics of heme binding are determined by cryo-electronmicroscopy of wild-type and mutant enzymes at 2.7-3.7 A resolution, overview) [Mycobacterium tuberculosis]; KatG structure-function analysis, overview [Mycobacterium tuberculosis]; physiological function (KatG from Mycobacterium tuberculosis is a catalase-peroxidase that can utilize and degrade hydrogen peroxide (H2O2) either through functioning as a catalase or as a peroxidase. In Mycobacterium tuberculosis, the multifunctional heme enzyme KatG is indispensable for activation of isoniazid (INH), a first-line pro-drug for treatment of tuberculosis. The activated drug species forms an INH-NAD adduct that subsequently triggers anti-tubercular activity) [Mycobacterium tuberculosis]
Variants: T275P (site-directed mutagenesis of the residue from the loop close to the heme binding site. The structure of mutant T275P displays significant areas of disorder compared with the wild-type KatG. Several loops surrounding the heme pocket contain little or no density in either protomer A or B. These disordered regions are identical to those in protomer A of the W107R variant. The loop containing the Thr275 residue (residues 274-329) displays no density and therefore cannot be modeled) [Mycobacterium tuberculosis]; W107R (site-directed mutagenesis of the catalytic residue, the mutant displays only one heme bound per homodimer of protein. The heme is absent from protomer A and displays significant structural disorder in the vicinity of the heme binding site. Several areas surrounding the heme pocket are difficult to model in protomer A, either displaying minimal or fragmented density. The mutant C-terminal domain of both protomers remains similar to wild-type KatG. The mutant's Arg residue results in disruption of the covalently linked catalytic triad. The loop containing Tyr229, which is part of the MYW catalytic triad is disordered in both protomers, presumably as a consequence of the mutation) [Mycobacterium tuberculosis]
Subunits: homodimer (2 * 80000, about sequence calculation) [Mycobacterium tuberculosis]
Molecular weight: 161000 Da (gel filtration) [Mycobacterium tuberculosis]
pH optimum: 7 (assay at) [Mycobacterium tuberculosis]
Temperature optimum: 20 °C (assay at) [Mycobacterium tuberculosis]
Crystal structure: purified wild-type and mutant enzymes with bound isoniazid, X-ray diffraction structure determination and analysis at 2.7-3.7 A resolution, dimeric cryo-electronmicroscopic structure of KatGINH. The two protomers are nearly identical, with a root-meansquare deviation (RMSD) value of 0.4 A for Ca atoms when superposing protomer A onto protomer B. There is one notable difference, with protomer B displaying density for residues 206-221. These residues form part of a large loop insertion (LL1), which extends from Glu195 to Asn231 and includes Tyr229 of the MYW catalytic triad. Density for these residues is not observed in protomer A [Mycobacterium tuberculosis]
Names used: KatG [Mycobacterium tuberculosis]; Rv1908c [Mycobacterium tuberculosis]

Marney, M.W.; Metzger, R.P.; Hecht, D.; Valafar, F. Modeling the structural origins of drug resistance to isoniazid via key mutations in Mycobacterium tuberculosis catalase-peroxidase, KatG (2018), Tuberculosis, 108, 155-162 .
Organisms: Mycobacterium tuberculosis, Mycobacterium tuberculosis ATCC 25618, Mycobacterium tuberculosis H37Rv
Protein: katG (P9WIE5) [Mycobacterium tuberculosis, Mycobacterium tuberculosis ATCC 25618, Mycobacterium tuberculosis H37Rv]
Natural substrates and products: 2 H2O2 -> O2 + 2 H2O [Mycobacterium tuberculosis, Mycobacterium tuberculosis H37Rv, Mycobacterium tuberculosis ATCC 25618]; isoniazid + H2O2 -> ? (pro-drug activation) [Mycobacterium tuberculosis, Mycobacterium tuberculosis H37Rv, Mycobacterium tuberculosis ATCC 25618]
Substrates and products: isoniazid + H2O2 -> ? [Mycobacterium tuberculosis, Mycobacterium tuberculosis H37Rv, Mycobacterium tuberculosis ATCC 25618]
Cofactors: heme [Mycobacterium tuberculosis]
Metals and ions: Fe2+ (in the heme group) [Mycobacterium tuberculosis]
Function: malfunction (resistance to INH is primarily caused by key mutations of the catalase-peroxidase, KatG, and/or promoter mutations in the inhA gene. The most frequently observed mutation involving an amino acid substitution conferring INH resistance (KatG S315T) is believed to restrict a pathway into a catalytic heme center in the active site. Effects of several mutations on the tertiary structure of KatG, focusing on conformational changes in the three channels in the protein structure, molecular dynamics study. The mutations sufficiently restrict one or more of these access channels, thus potentially preventing INH from reaching the catalytic heme, structure-based origins of INH resistance) [Mycobacterium tuberculosis]; enzyme structure homology modelling using the KtG structure (PDB ID 2CCA) as template, overview [Mycobacterium tuberculosis]; physiological function (isoniazid (INH) is a pro-drug, that becomes activated by the endogenoous catalase-peroxidase enzyme KAtG in Mycobacterium tuberculosis. Once taken up by Mycobacterium tuberculosis, INH serves as a substrate, along with NAD+, for the KatG-catalyzed formation of nitric oxide (NO) and isonicotinyl-NAD Isonicotinyl-NAD binds to the active site of enoyl acyl carrier protein reductase, blocking fatty acid synthesis in general and the synthesis of mycolic acids, which are components of the Mycobacterium tuberculosis cell wall, in particular) [Mycobacterium tuberculosis]
Variants: A110V (naturally occuring mutation in KatG which does not cause INH resistance) [Mycobacterium tuberculosis]; D387G (naturally occuring mutation in KatG which causes INH resistance to a very high level) [Mycobacterium tuberculosis]; G273C (site-directed mutagenesis near the heme center, the mutation causes a decrease in the the volume of the catalytic center) [Mycobacterium tuberculosis]; G316S (naturally occuring mutation in KatG which does not cause INH resistance) [Mycobacterium tuberculosis]; H97R/L200Q (site-directed mutagenesis near the heme center, the mutation causes a decrease in the the volume of the catalytic center) [Mycobacterium tuberculosis]; L499M (naturally occuring mutation in KatG which does not cause INH resistance) [Mycobacterium tuberculosis]; L587P (naturally occuring mutation in KatG which does not cause INH resistance) [Mycobacterium tuberculosis]; enzyme mutants' tertiary structures analysis, detailed overview [Mycobacterium tuberculosis]; R385W (naturally occuring mutation in KatG which causes INH resistance to a very high level) [Mycobacterium tuberculosis]; R463L (naturally occuring mutation in KatG which does not cause INH resistance) [Mycobacterium tuberculosis]; S315G (site-directed mutagenesis near the heme center, the mutation causes a decrease in the the volume of the catalytic center) [Mycobacterium tuberculosis]; S315I (site-directed mutagenesis near the heme center, the mutation causes a decrease in the the volume of the catalytic center) [Mycobacterium tuberculosis]; S315N (site-directed mutagenesis near the heme center, the mutation causes a decrease in the the volume of the catalytic center) [Mycobacterium tuberculosis]; S315R (site-directed mutagenesis near the heme center, the mutation causes a decrease in the the volume of the catalytic center) [Mycobacterium tuberculosis]; S315T (naturally occuring mutation in KatG which restricts a pathway into a catalytic heme center in the active site causing INH resistance) [Mycobacterium tuberculosis]; S315T (site-directed mutagenesis near the heme center, the mutation causes a decrease in the the volume of the catalytic center) [Mycobacterium tuberculosis]
Names used: KatG [Mycobacterium tuberculosis]; Rv1908c [Mycobacterium tuberculosis]

Reyes, Y.I.A.; Janairo, G.C.; Franco, F.C. Theoretical insights on the binding of isoniazid to the active site residues of Mycobacterium tuberculosis catalase-peroxidase (2019), Tuberculosis, 114, 61-68 .
Organisms: Mycobacterium tuberculosis, Mycobacterium tuberculosis ATCC 25618, Mycobacterium tuberculosis H37Rv
Protein: katG (P9WIE5) [Mycobacterium tuberculosis, Mycobacterium tuberculosis ATCC 25618, Mycobacterium tuberculosis H37Rv]
Natural substrates and products: 2 H2O2 -> O2 + 2 H2O [Mycobacterium tuberculosis, Mycobacterium tuberculosis H37Rv, Mycobacterium tuberculosis ATCC 25618]; isoniazid + H2O2 -> ? (pro-drug activation) [Mycobacterium tuberculosis, Mycobacterium tuberculosis H37Rv, Mycobacterium tuberculosis ATCC 25618]
Substrates and products: isoniazid + H2O2 -> ? (i.e. isonicotinylhydrazide (INH), binding of isoniazid to the active site residues of the enzyme, molecular docking and density functional theory analysis, and modeling using the the molecular mechanics model of the INH-KatG system, detailed overview. Seven amino acid residues directly interact with INH: Arg104, Asp137, His108, Ile228, Trp107, Tyr229, and Val230) [Mycobacterium tuberculosis, Mycobacterium tuberculosis H37Rv, Mycobacterium tuberculosis ATCC 25618]
Cofactors: heme [Mycobacterium tuberculosis]
Metals and ions: Fe2+ (the heme group) [Mycobacterium tuberculosis]
Function: physiological function (isoniazid (INH) causes the exclusive lethal action to Mycobacterium tuberculosis cells because of the pathogen's own catalase peroxidase (katG) enzyme that converts INH. Catalase peroxidase (katG) binds and catalyzes the conversion of INH to a very reactive radical. The activated INH, the radical, then reacts with nicotinamide adenine dinucleotide (NAD), a substrate of the enoyl acyl carrier protein reductase (InhA) of the pathogen to form an INH-NAD adduct which irreversibly binds to the InhA. InhA is a crucial protein to produce an important cell wall component of the Mycobacterium tuberculosis cells, thus its inhibition through the irreversible binding of the INH-NAD adduct proves fatal to the pathogen) [Mycobacterium tuberculosis]
Names used: catalase peroxidase [Mycobacterium tuberculosis]; KatG [Mycobacterium tuberculosis]; Rv1908c [Mycobacterium tuberculosis]